PCDHB8: pathway-derived functional interactions
Reactome functional interaction network. Organism: Homo sapiens.

- PCDHB8 is acted on by [catalysis, same complex, shared input] CTNNB1.
- PCDHB8 is functionally linked, without direction, to [same complex, shared input] ACTA1, ACTA2, ACTB, ACTBL2, ACTC1, ACTG1, ACTG2, CTNNA2.
- PCDHB8 is functionally linked, without direction, to [same complex] CTNNA1, CTNNA3, CTNNAL1.
- PCDHB8 is functionally linked, without direction, to [shared input] CDH1, CDH10, CDH11, CDH12, CDH13, CDH15, CDH16, CDH17, CDH18, CDH19, CDH20, CDH22, CDH23, CDH24, CDH3, CDH4, CDH5, CDH6, CDH7, CDH8, CDH9, CDHR1, CDHR2, CELSR1, CELSR2, CELSR3, DCHS1, FAT1, FAT2, PCDH1, PCDH10, PCDH11X, PCDH11Y, PCDH12, PCDH15, PCDH20, PCDH7, PCDH8, PCDH9, PCDHA1, PCDHA10, PCDHA11, PCDHA12, PCDHA13, PCDHA2, PCDHA3, PCDHA4, PCDHA5, PCDHA6, PCDHA7, PCDHA8, PCDHA9, PCDHAC1, PCDHAC2, PCDHB1, PCDHB10, PCDHB11, PCDHB12, PCDHB13, PCDHB14, PCDHB15, PCDHB16, PCDHB2, PCDHB3, PCDHB4, PCDHB5, PCDHB6, PCDHB7, PCDHGA1, PCDHGA10, PCDHGA11, PCDHGA12, PCDHGA2, PCDHGA3, PCDHGA5, PCDHGA6, PCDHGA7, PCDHGA8, PCDHGB1, PCDHGB2, PCDHGB4, PCDHGB6, PCDHGB7, PCDHGC3, PCDHGC4, PCDHGC5.